Organism: Verminephrobacter eiseniae (strain EF01-2)

Sub-pathway: L-valine from pyruvate
Step 3 of 4: Dihydroxy-acid dehydratase, gene ilvD (Veis_3222), UniProt A1WMU5, EC 4.2.1.9
  (2R)-2,3-dihydroxy-3-methylbutanoate => 3-methyl-2-oxobutanoate + H2O [RHEA:24809]
  (2R,3R)-2,3-dihydroxy-3-methylpentanoate => (S)-3-methyl-2-oxopentanoate + H2O [RHEA:27694]
  Cofactors: [2Fe-2S] cluster, Mg(2+)
  Function: Functions in the biosynthesis of branched-chain amino acids. Catalyzes the dehydration of (2R,3R)-2,3-dihydroxy-3-methylpentanoate (2,3-dihydroxy-3-methylvalerate) into 2-oxo-3-methylpentanoate (2-oxo-3-methylvalerate) and of (2R)-2,3-dihydroxy-3-methylbutanoate (2,3-dihydroxyisovalerate) into 2-oxo-3-methylbutanoate (2-oxoisovalerate), the penultimate precursor to L-isoleucine and L-valine, respectively.
  Evidence for the pathway: by sequence model

Pathway: L-valine biosynthesis (amino-acid biosynthesis) in Verminephrobacter eiseniae (strain EF01-2).
